A KEGG ortholog group

Diseases
- Postaxial polydactyly (H01852)

Functional classification
- KEGG Orthology (KO) > Brite Hierarchies > Protein families: signaling and cellular processes > Cilium and associated proteins
- Cilium and associated proteins > Primary cilia and associated proteins > Other primary cilia associated proteins

This ortholog is protein FAM92.
KEGG ortholog K23868
Symbol: FAM92

Genes in model organisms
- Homo sapiens (human): CIBAR1, CIBAR2
- Mus musculus (house mouse): Cibar2, Cibar1
- Drosophila melanogaster (fruit fly): Fam92
- Rattus norvegicus (rat): Cibar1, Cibar2
- Danio rerio (zebrafish): cibar1

References
- Ruan XZ et al. Identification and characterization of two novel variants of the DUF1208 protein FAM92A1. Mol Cells 23:391-7 (2007) PMID:17646714
- Li FQ et al. BAR Domain-Containing FAM92 Proteins Interact with Chibby1 To Facilitate Ciliogenesis. Mol Cell Biol 36:2668-2680 (2016) PMID:27528616
